SynGO synapse annotation of Ap2b1
GO-CAM causal activity model. Organism: Rattus norvegicus.
Rationale: rule: NAS_CPLX_2 rationale: The AP2 clathrin adapter is generally accepted to be a heterotetramer with subunit composition (AP2A1 OR AP2A2), AP2M1, AP2B1, AP2S1. Note that two gene paralogs are known for the alpha subunit (AP2A). Using an dominant negative peptide of the AP2M1 subunit the AP2 complex is shown to be involved in 'postsynaptic neurotransmitter receptor endocytosis (GO:0098884)'. Transfer of this annotation to the obligatory AP2B1 and AP2S1 subunitsis trivial based on the established protein composition of the AP2 complex. P_ref BP: [human AP2M1] SynGO ID 2859 (PMID:17289840) P_inf CC: [AP2B1_MOUSE] SynGO ID 3936 (PMID:25211037, proteomics) Complex membership: AP2B1 protein is a fixed member of the AP2 clathrin adapter: - Shown in crystal structure (PMID:26960121, see Fig.1+2). Literal excerpt: "AP2 is a large (300kDa) heterotetrameric complex comprising large α and β2 subunits, a medium μ2 subunit and a small σ2 subunit.". Experimental description: - Species of overexpressed AP2mu is not stated in the paper. Authors were contacted (dd 13/3/2018, [e-mail address]). Answer: "Dear Pim, Both were from rat (e.g. AP2mu was rat as were hippocampal neurons in culture). Best wishes, Volker"

Annotated activities:
1. activity of Ap2b1 [PMID 17289840]
   part of: postsynaptic neurotransmitter receptor internalization (occurs in glutamatergic synapse (part of cerebral cortex)) [PMID 17289840]

Gene products: Ap2b1